Possible mechanisms of remote ischemic preconditioning
Review Cerebral Ischemic Tolerance and Preconditioning: Methods, Mechanisms, Clinical Applications, and Challenges. Yulei Hao, et al. Front Neurol. 2020;11:812. PMC7530891, F1

Possible mechanisms of remote ischemic preconditioning. The protective signals generated from the remote organ(s) are transmitted to the brain possibly through three pathways: neuronal (pink shading), humoral (purple shading), and immunological pathway (green shading). After being transmitted to the brain through the above three pathways, these signals induce autophagy activation and functional changes in the mitochondria, which is called a common signaling pathway.
